Candidate Homo sapiens genes, from OCR of the figure and alias matching: ATF6, TRAF2, XBP1, EIF2A, ATF4

Caption: Endoplasmic reticulum (ER) stress-mediated inflammation. Under ERS condition, the UPR is activated, and this leads to activation of the three principal UPR signaling transmembrane receptor proteins including IRE-1, PERK, and ATF6. Activation of the IRE-1 leads to the splicing of the mRNA of a transcription factor XBP1 and subsequent expression of sXPB1, a highly active transcription factor for the release of ER-resident enzymes and molecular chaperones. As a result, it leads to activation of NF-κB and CHOP resulting in increased expression of proinflammatory gene products. Likewise, activated IRE-1 recruits TRAF2, and this complex causes activation of downstream signaling of kinases including JNK and NF-κB, which induce production of inflammatory cytokines and trigger inflammation. These inflammatory kinases then phosphorylate and activate downstream mediators of inflammation. Phosphorylation of PERK/eIF2a downstream signaling pathway results in uncoupling of NF-κB from IkB. As a result, NF-κB translocates into the nucleus where it activates expression of genes encoding proinflammatory cytokines including IL-1, IL-6, and TNF-a, resulting in persistent inflammatory response. On the other hand, autophosphorylation of PERK initiates activation of eukaryotic initiation factor 2 (eIF2), which further undergoes phosphorylation resulting in translational attenuation of protein synthesis. Similarly, this downstream phosphorylation of eIF2 leads to increased expression of ATF4 and translocation into the nucleus where it binds to the UPRE resulting in transcriptional modification of CHOP, a proapoptotic gene transcription factor that initiates inflammation as well as apoptosis. IRE-1 recruits TRAF2 and causes activation of downstream signaling of kinases including JNK and NF-κB, inducing the production of inflammatory cytokines. PERK phosphorylates eIF2α, which leads to the activation of NF-κB and CHOP to further promote the expression of the inflammatory gene. ERS leads to dissociation of TRAF from TRAF2-procaspase 12 complex, which is located on the ER membrane, leading to activation of caspase 12. At the same time, IRE1–JNK complex recruits TRAF2 leading to the formation of the IRE1–JNK–TRAF2 complex. The ATF6 pathway also activates NF-κB, further intensifying the expression of inflammatory genes, which secrete more cytokines.
Paper: Endoplasmic Reticulum Stress Activates Unfolded Protein Response Signaling and Mediates Inflammation, Obesity, and Cardiac Dysfunction: Therapeutic and Molecular Approach. Omar Mohammed Amen, et al. Front Pharmacol. 2019;10:977. PMC6747043, F3
Pathway figure: Endoplasmic reticulum (ER) stress-mediated inflammation
